MNXR165485: phosphoadenylyl-sulfate reductase (thioredoxin)

Reaction: [thioredoxin]-dithiol (MNXM1090213) + 3'-phosphoadenylyl sulfate (MNXM1104555) = [thioredoxin]-disulfide (MNXM1090214) + adenosine 3',5'-bisphosphate (MNXM1103458) + sulfite (MNXM726339)
Not balanced or not checked.
Compounds:
- [thioredoxin]-dithiol (MNXM1090213; rheaG:10698)
- 3'-phosphoadenylyl sulfate (MNXM1104555; chebi:58339), C10H11N5O13P2S, charge -4, SMILES NC1=NC=NC2=C1N=CN2[C@@H]1O[C@H](COP(=O)([O-])OS(=O)(=O)[O-])[C@@H](OP(=O)([O-])[O-])[C@H]1O
- [thioredoxin]-disulfide (MNXM1090214; rheaG:10700)
- adenosine 3',5'-bisphosphate (MNXM1103458; chebi:58343), C10H11N5O10P2, charge -4, SMILES NC1=NC=NC2=C1N=CN2[C@@H]1O[C@H](COP(=O)([O-])[O-])[C@@H](OP(=O)([O-])[O-])[C@H]1O
- sulfite (MNXM726339; chebi:17359), O3S, charge -2, SMILES O=S([O-])[O-]
EC numbers: 1.8.4.8 (phosphoadenylyl-sulfate reductase (thioredoxin))

The same reaction in each source database:
- Rhea 11724: [thioredoxin]-disulfide + sulfite + adenosine 3',5'-bisphosphate + 2 H(+) = [thioredoxin]-dithiol + 3'-phosphoadenylyl sulfate
